# Lincomycin hydrochloride
KEGG compound C14002
Also called: Lincomycin hydrochloride monohydrate

Properties
* Formula: C18H34N2O6S. HCl. H2O
* Exact mass: 460.2010
* Mol weight: 461.01

Classification
* Glycosides > S-glycosides

Comment
* Same as: D02346

Cross-references
* CAS: 7179-49-9
* PubChem: 854243
* NIKKAJI: J1.591.912D
